Proposed mechanical cues regulates Hippo signaling pathway in gastric tumorigenesis
Mechanotransduction and Cytoskeleton Remodeling Shaping YAP1 in Gastric Tumorigenesis. Jinglin Zhang, et al. Int J Mol Sci. 2019 Apr;20(7):1576. PMC6480114, F1

Proposed mechanical cues regulates Hippo signaling pathway in gastric tumorigenesis. (A) Hippo pathway turn on and YAP1 inactivation under soft ECM or high cell density. Cells reside in soft ECM and ECM exerts low mechanical force on gastric cells. Integrin signaling is inactivated. RAP2/ARHGAP29 axis activates MST1/2 and LATS1/2, as well as other Hippo pathway components. The GPCR/Gαs directly phosphorylates LATS1/2 via a cAMP/PKA dependent manner. Mechanical force also triggers SWI/SNF activation in the nucleus to bind with YAP1, preventing the interaction between YAP1 and TEADs. Meanwhile, under high cell density, E-cadherin/β-catenin and α-catenin bind on the junctional proteins, mediating AMOT and 14-3-3 to quench YAP1. Due to the activation of Hippo pathway, YAP1/TAZ is retained in the cytoplasm and undergoes further degradation. Transcription activity of TEADs is thus suppressed. Moreover, the activation of RhoA and formation of F-actin fibers are abrogated by ARHGAP29 in a Hippo pathway independent manner. (B) Hippo pathway turn off and YAP1 activation under rigid ECM, low cell density, and shear stress. Rigid ECM causes the activation of integrin signaling and promotes the assembly of FA/SRC complex. Rho-GTPases facilitate the polymerization of F-actin cytoskeleton. F-actin guides the nuclear translocation of YAP1/TAZ. Besides, ligands bind to GPCRs to recruit downstream G proteins, Gα12/13, Gαq/11, and Gαi/o. Through Rho-GTPases, GPCR signaling suppresses the functional role of Hippo pathway and increase YAP1/TAZ nuclear translocation. Overexpressed YAP1/TAZ and the downstream effectors promote GC cell grow, metastasis, and drug resistance. Production of MMPs are increased, further enhancing ECM rigidity. Low cell density enables the cytokine secretion which is required for vascular invasion. Shear stress also leads to the accumulation of cytokines for metastasis and lymph nodes transportation. Verteporfin has been proved as a prominent small molecule targeting YAP1-TEAD and inhibiting tumorigenicity. ECM, extracellular matrix; FA, focal adhesion; TJ, tight junction; AJ, adherent junction; MMP, matrix metalloproteinases.

Text mining of the figure suggests these Homo sapiens genes: RHO, MST1, ARHGAP20, LATS1, LATS2, RASAL2, CTNNB1, CDH1, AMOT, YAP1, GC, MYC, SRC, ARHGAP29
